One subsystem of Chang2011_MetabolicNetworkReconstruction_ChlamydomonasReinhardtii (BioModels MODEL1106200000), a genome-scale metabolic model of Chlamydomonas reinhardtii: 10 reactions and 13 genes.

- 6-Mercaptopurine + 5-Phospho-alpha-D-ribose 1-diphosphate → 6-Thioinosine-5'-monophosphate + Diphosphate in the cytosol. 6-mercaptopurine phosphoribosyltransferase (EC 2.4.2.8), encoded by CRv4_Au5.s17.g7207.t1 or CRv4_Au5.s3.g11336.t1 or CRv4_Au5.s8.g14643.t1.
- 6-Thioinosine-5'-monophosphate + H2O + NAD+ → 6-Thioxanthine 5'-monophosphate + H+ + NADH in the cytosol. 6-thioinosine 5'-monophosphate:NAD oxidoreductase (EC 1.1.1.205), encoded by CRv4_Au5.s14.g5347.t1.
- 6-Thioxanthine 5'-monophosphate + ATP + L-Glutamine + H2O → 6-Thioguanosine monophosphate + AMP + L-Glutamate + 2 H+ + Diphosphate in the cytosol. 6-thioxanthine 5'-monophosphate:L-glutamine amido-ligase (EC 6.3.5.2), encoded by CRv4_Au5.s2.g8657.t1.
- 5-Phospho-alpha-D-ribose 1-diphosphate + Thioguanine → 6-Thioguanosine monophosphate + Diphosphate in the cytosol. thioguanine phosphoribosyltransferase (EC 2.4.2.8), encoded by CRv4_Au5.s17.g7207.t1 or CRv4_Au5.s3.g11336.t1 or CRv4_Au5.s8.g14643.t1.
- 5,6-Dihydro-5-fluorouracil + H+ + H2O → alpha-Fluoro-beta-ureidopropionic acid in the cytosol. 5,6-dihydro-5-fluorouracil amidohydrolase (EC 3.5.2.2), encoded by CRv4_Au5.s2.g8740.t1.
- alpha-Fluoro-beta-ureidopropionic acid + H+ + H2O → alpha-Fluoro-beta-alanine + CO2 + Ammonium in the cytosol. alpha-fluoro-beta-ureidopropionic acid amidohydrolase (EC 3.5.1.6), encoded by CRv4_Au5.s1.g1425.t1.
- 5-Fluorouracil + NADPH → 5,6-Dihydro-5-fluorouracil + NADP+ in the cytosol. 5-fluorouracil:NADP oxidoreductase (EC 1.3.1.2), encoded by CRv4_Au5.s13.g4640.t1.
- 5-Fluorouracil + 5-Phospho-alpha-D-ribose 1-diphosphate → 5-Fluorouridine monophosphate + H+ + Diphosphate in the cytosol. 5-fluorouracil phosphoribosyltransferase (EC 2.4.2.10), encoded by CRv4_Au5.s1.g1947.t1.
- Oxidized flavoprotein (cytochrome P-450) + H+ + NADPH ⇌ Reduced flavoprotein (cytochrome P-450) + NADP+ in the cytosol. cytochrome P-450 reductase, cytosol (EC 1.6.2.4), encoded by CRv4_Au5.s1.g1752.t1.
- Reduced flavoprotein (cytochrome P-450) + H+ + O2 + Tegafur → 5-Fluorouracil + Oxidized flavoprotein (cytochrome P-450) + H2O + Succinic aldehyde in the cytosol. tegafur monooxygenase, encoded by CRv4_Au5.s7.g14253.t1 or CRv4_Au5.s7.g14520.t1 or CRv4_Au5.s7.g14521.t1.

Subsystem: Drug metabolism - other enzymes